Simplified scheme of PG recycling and synthesis pathway of P
Identification of Drug Resistance Determinants in a Clinical Isolate of Pseudomonas aeruginosa by High-Density Transposon Mutagenesis. Michael S. Sonnabend, et al. Antimicrob Agents Chemother. 2020 Mar;64(3):e01771-19. PMC7038268, F3

Simplified scheme of PG recycling and synthesis pathway of P. aeruginosa and illustration of the proteins identified by TraDIS. The bacterial murein matrix is formed by chains of the two alternating amino sugars MurNAc (M) and GlcNAc (G), which are linked by β(1→4) glycosidic bonds. Attached to the MurNAc residues is a pentapeptide side chain which typically is composed of l-alanine–γ-d-glutamate–meso-diaminopimelic acid–d-alanyl-d-alanine (l-Ala–γ-d-Glu–m-DAP–d-Ala-d-Ala). Cross-links between adjacent glycans are mainly built by connecting the meso-diaminopimelic acid of one chain with the d-Ala of the other chain. PG synthesis starts in the cytoplasm, where fructose-6-phosphate is converted in several steps by GlmS, GlmM, and GlmU to UDP-GlcNAc. UDP-GlcNAc is further converted to UDP-MurNAc by Mur enzymes A and B, and subsequently, a peptide chain is added by Mur ligases C, D, E, and F to form UDP-MurNAc-pentapeptide. An alternative route to generate UDP-MurNAc-pentapeptide starts with the transfer of GlcNAc-1,6-anhMurNAc-peptides (muropeptides) along with GlcNAc-anhMurNAc into the cytoplasm by the permease AmpG. Some muropeptides (however, not GlcNAc-1,6-anhMurNAc-peptides) or free peptides may also be transported through AmpP, but its function in cell wall recycling has not been elucidated so far. The imported muropeptides are subsequently degraded by NagZ, l,d-carboxypeptidase LdcA, and AmpD, producing d-Ala, GlcNAc, l-Ala–iso-d-glutamate–meso-diaminopimelic acid tripeptide, and 1,6-anhMurNAc. AnmK then catalyzes the phosphorylation of 1,6-anhMurNAc, generating MurNAc-6P, which is further processed by MupP and the sugar kinase AmgK to MurNAc-α-1P. The uridylyltransferase MurU then converts the latter to UDP-MurNAc, following the formation of UDP-MurNAc-pentapeptide. The phospho-MurNAc-pentapeptide moiety is then transferred by the cytosolic translocase MraY to the lipid carrier undecaprenol phosphate (Und-P) to generate lipid I, which is subsequently catalyzed by MurG to lipid II by adding GlcNAc to it. Lipid II is then flipped into the periplasm (likely by the putative flippase MurJ), where GlcNAc-MurNAc-peptides are integrated into the growing PG by high-molecular-mass penicillin-binding proteins; glycosyltransferases (GTFs), such as FtsW and RodA; transpeptidases (TPs); and dd-carboxypeptidases (CPs). Low-molecular-mass penicillin-binding proteins, endopeptidases (EPs; such as MepM1), lytic transglycosylases (such as MltG and Slt), and amidases (such as AmpDh2 and AmpDh3) finally cleave the existing PG layer to facilitate the insertion of new glycan strands and simultaneously to release the PG degradation products from the matrix into the cytoplasm. Under normal conditions, the PG precursor UDP-MurNAc-pentapeptide binds to AmpR, causing the repression of ampC transcription. In the case of β-lactam treatment, the turnover of the muropeptides is increased (by blockage of PG cross-links), resulting in the accumulation of 1,6-anhMurNAc-pentapeptide in the cytoplasm. The 1,6-anhMurNAc-muropeptides are able to displace UDP-MurNAc-pentapeptides from AmpR, causing the derepression and, hence, activation of ampC transcription. YgfB also modulates ampC expression, contributing finally to β-lactam resistance, but its specific role in mediating antibiotic resistance remains to be investigated. The proteins found via TraDIS are highlighted with a circle in red for proteins mediating repression of ampC expression and with a circle in green for proteins mediating derepression of ampC expression. The putative FtsW protein (so far not verified in P. aeruginosa) and the unknown mechanism of YgfB are labeled with interrupted lines. OM, outer membrane; P, periplasm; IM, inner membrane; C, cytoplasm; PG, peptidoglycan; CPs, dd-carboxypeptidases; GTFs, glycosyltransferases; EPs, endopeptidases; LTs, lytic transglycosylases; *, AmgK, MupP, and MurU cell wall recycling enzymes found in P. aeruginosa but not in enterobacteria, such as E. coli (, , ).

Automatic matches of the figure's words to Homo sapiens gene names (unchecked): COL14A1, TRIM54, CAVIN4
